BRAP: pathway-derived functional interactions
Reactome functional interaction network. Organism: Homo sapiens.

- BRAP acts on [catalysis, shared input] RPS27A, UBA52, UBB, UBC.
- BRAP inhibits (-) [inhibition, same complex, shared input] HRAS, KRAS, NRAS.
- BRAP inhibits (-) [inhibition] ARAF, BRAF, RAF1, YWHAB.
- BRAP inhibits (-) and is acted on by [activation, inhibition] MAP3K11.
- BRAP is functionally linked, without direction, to [same complex, same reaction, shared input] KSR1, MARK3.